Curated chemical-gene interactions, Comparative Toxicogenomics Database
Organism: Homo sapiens

The compound analog results in increased expression of mRNA:
- BAX, CASP3, CASP9, TP53 (PMID 25966046)

The compound results in increased expression of mRNA:
- BAX, CASP3, CASP9, TP53 (PMID 21382431)

The compound results in decreased expression of mRNA:
- BCL2, BIRC5 (PMID 21382431)

The compound analog results in increased activity of protein:
- CASP3, CASP9 (PMID 25966046)

The compound results in increased activity of protein:
- CASP3, CASP9 (PMID 21382431)

The compound analog results in decreased expression of mRNA:
- BCL2 (PMID 25966046)

Effects on cell and tissue processes:
- Acetylcysteine inhibits the reaction [the compound analog results in decreased cell population proliferation], in Hep G2 Cells (PMID 25966046)
- Acetylcysteine inhibits the reaction [the compound analog results in decreased cell population proliferation], in MCF-7 Cells (PMID 25966046)
- the compound analog results in decreased cell population proliferation, in Hep G2 Cells (PMID 25966046)
- the compound analog results in decreased cell population proliferation, in MCF-7 Cells (PMID 25966046)
- the compound analog results in decreased glutathione biosynthetic process, in MCF-7 Cells (PMID 25966046)
- the compound analog results in decreased glutathione biosynthetic process, in Hep G2 Cells (PMID 25966046)
- the compound analog results in increased lipid catabolic process, in MCF-7 Cells (PMID 25966046)
- the compound analog results in increased lipid catabolic process, in Hep G2 Cells (PMID 25966046)
- the compound analog results in increased reactive oxygen species biosynthetic process, in Hep G2 Cells (PMID 25966046)
- the compound analog results in increased reactive oxygen species biosynthetic process, in MCF-7 Cells (PMID 25966046)
- the compound analog affects regulation of mitochondrial membrane potential, in Hep G2 Cells (PMID 25966046)
- the compound analog affects regulation of mitochondrial membrane potential, in MCF-7 Cells (PMID 25966046)

Compound: nickel ferrite (MeSH C550717)
